MNXR153314: DATP amine hydrolysis (spontaneous)

Reaction: H(+) (MNXM1) + dATP (MNXM286) + H2O (WATER) = dITP (MNXM728062) + NH4(+) (MNXM729302)
Mass and charge balanced.
Compounds:
- H(+) (MNXM1; mnx:PROTON), H, charge 1, SMILES [H+]
- dATP (MNXM286; chebi:61404), C10H12N5O12P3, charge -4, SMILES NC1=NC=NC2=C1N=CN2[C@H]1C[C@H](O)[C@@H](COP(=O)([O-])OP(=O)([O-])OP(=O)([O-])[O-])O1
- H2O (WATER; mnx:WATER), H2O, charge 0, SMILES [H]O[H]
- dITP (MNXM728062; chebi:61382), C10H11N4O13P3, charge -4, SMILES O=C1NC=NC2=C1N=CN2[C@H]1C[C@H](O)[C@@H](COP(=O)([O-])OP(=O)([O-])OP(=O)([O-])[O-])O1
- NH4(+) (MNXM729302; chebi:28938), H4N, charge 1, SMILES [H][N+]([H])([H])[H]

The same reaction in each source database:
- BiGG DATPHs (DATP amine hydrolysis (spontaneous)): DITP(4-) + Ammonium = DATP C10H12N5O12P3 + H+ + H2O H2O
- ModelSEED rxn08313 (dATP amine hydrolysis (spontaneous); DATPHs): H2O + H+ + dATP = NH3 + dITP
